RHEA:47968: a ganglioside GM2 + H2O = a ganglioside GM3 + N-acetyl-beta-D-galactosamine

Left side:
- a ganglioside GM2 [N-acetyl-β-D-galactosaminyl-(1→4)-[α-N-acetylneuraminyl-(2→3)]-β-D-galactosyl-(1→4)-β-D-glucosyl-(1↔1)-ceramide(1−)]: CHEBI:79218; formula C35H56N3O26R2, charge -1; SMILES *C(=O)N[C@@H](CO[C@@H]1O[C@H](CO)[C@@H](O[C@@H]2O[C@H](CO)[C@H](O[C@@H]3O[C@H](CO)[C@H](O)[C@H](O)[C@H]3NC(C)=O)[C@H](O[C@]3(C(=O)[O-])C[C@H](O)[C@@H](NC(C)=O)[C@H]([C@H](O)[C@H](O)CO)O3)[C@H]2O)[C@H](O)[C@H]1O)[C@@H](*)O
- H2O [water]: CHEBI:15377; formula H2O, charge 0; SMILES O
Right side:
- a ganglioside GM3 [α-N-acetylneuraminyl-(2→3)-β-D-galactosyl-(1→4)-β-D-glucosyl-(1↔1)-ceramide(1−)]: CHEBI:79210; formula C27H43N2O21R2, charge -1; SMILES *C(=O)N[C@@H](CO[C@@H]1O[C@H](CO)[C@@H](O[C@@H]2O[C@H](CO)[C@H](O)[C@H](O[C@]3(C(=O)[O-])C[C@H](O)[C@@H](NC(C)=O)[C@H]([C@H](O)[C@H](O)CO)O3)[C@H]2O)[C@H](O)[C@H]1O)[C@@H](*)O
- N-acetyl-beta-D-galactosamine [N-acetyl-β-D-galactosamine]: CHEBI:28497; formula C8H15NO6, charge 0; SMILES CC(=O)N[C@@H]1[C@@H](O)[C@@H](O)[C@@H](CO)O[C@H]1O
Reaction SMILES (left to right): *C(=O)N[C@@H](CO[C@@H]1O[C@H](CO)[C@@H](O[C@@H]2O[C@H](CO)[C@H](O[C@@H]3O[C@H](CO)[C@H](O)[C@H](O)[C@H]3NC(C)=O)[C@H](O[C@]3(C(=O)[O-])C[C@H](O)[C@@H](NC(C)=O)[C@]([H])([C@H](O)[C@H](O)CO)O3)[C@H]2O)[C@H](O)[C@H]1O)[C@@H](*)O.[H]O[H]>>*C(=O)N[C@@H](CO[C@@H]1O[C@H](CO)[C@@H](O[C@@H]2O[C@H](CO)[C@H](O)[C@H](O[C@]3(C(=O)[O-])C[C@H](O)[C@@H](NC(C)=O)[C@]([H])([C@H](O)[C@H](O)CO)O3)[C@H]2O)[C@H](O)[C@H]1O)[C@@H](*)O.CC(=O)N[C@@H]1[C@@H](O)[C@@H](O)[C@@H](CO)O[C@H]1O
Status: approved, chemically balanced.
General form of 1 reaction(s):
- a ganglioside GM2 (d18:1(4E)) + H2O = a ganglioside GM3 (d18:1(4E)) + N-acetyl-beta-D-galactosamine (RHEA:47940)

Enzymes curated in Swiss-Prot (10 proteins, 7 organisms):
- Homo sapiens (Human): HEXA, Beta-hexosaminidase subunit alpha (P06865; physiological direction left-to-right; experimental; PMID:8123671, PMID:8672428, PMID:9694901); HEXB, Beta-hexosaminidase subunit beta (P07686; physiological direction left-to-right; experimental; PMID:8123671, PMID:8672428, PMID:9694901)
- Bos taurus (Bovine): HEXA, Beta-hexosaminidase subunit alpha (Q0V8R6; physiological direction left-to-right; by similarity)
- Felis catus (Cat) (Felis silvestris catus): HEXB, Beta-hexosaminidase subunit beta (P49614; physiological direction left-to-right; by similarity)
- Mus musculus (Mouse): Hexb, Beta-hexosaminidase subunit beta (P20060; physiological direction left-to-right; by similarity); Hexa, Beta-hexosaminidase subunit alpha (P29416; physiological direction left-to-right; by similarity)
- Pongo abelii (Sumatran orangutan) (Pongo pygmaeus abelii): HEXA, Beta-hexosaminidase subunit alpha (Q5RC84; physiological direction left-to-right; by similarity)
- Rattus norvegicus (Rat): Hexa, Beta-hexosaminidase subunit alpha (Q641X3; physiological direction left-to-right; by similarity); Hexb, Beta-hexosaminidase subunit beta (Q6AXR4; physiological direction left-to-right; by similarity)
- Sus scrofa (Pig): HEXB, Beta-hexosaminidase subunit beta (Q29548; physiological direction left-to-right; by similarity)

Literature: PMID:8672428, PMID:8123671, PMID:9694901
